CLDN2
Organism: Homo sapiens
Identifier: P57739
Protein name: Claudin-2

Regulation collected from pathway and interaction resources:
CLDN2 (Claudin-2) acts on CLDN2 [CellChatDB, Cellinker; PMID 31942240, 21098027]
KRTAP4-12 (Keratin-associated protein 4-12) acts on CLDN2 [Cellinker, Fantom5, HPRD, Ramilowski2015, SPIKE, iTALK; PMID 16189514, 16713569]
CLDN1 (Claudin-1) acts on CLDN2 [CellCall, Cellinker, Wang; PMID 21098027]
OCLN (Occludin) acts on CLDN2 [Cellinker; PMID 21098027]
TJP1 (Tight junction protein 1) acts on CLDN2 [Cellinker, HPRD, Wang; PMID 10601346]
TJP2 (Tight junction protein 2) acts on CLDN2 [Cellinker, Wang; PMID 10601346]
TJP3 (Tight junction protein ZO-3) acts on CLDN2 [Cellinker, Wang; PMID 10601346]
WNK4 (Serine/threonine-protein kinase WNK4) acts on CLDN2 [ACSN, HPRD, PhosphoPoint; PMID 15070779]
CDX1 (Homeobox protein CDX-1) induces transcription of CLDN2 [ExTRI, NTNU.Curated, TFactS, DoRothEA confidence D; PMID 11934881, 14751232]
HNF1A (Hepatocyte nuclear factor 1-alpha) induces transcription of CLDN2 [ExTRI, NTNU.Curated, TFactS, DoRothEA confidence D; PMID 11934881, 15389642]
AR (Androgen receptor) regulates transcription of CLDN2 [HTRIdb; PMID 20610535]
CDX2 (Homeobox protein CDX-2) induces transcription of CLDN2 [ExTRI, NTNU.Curated, TFactS, DoRothEA confidence D; PMID 11934881]
CTNNB1 (Catenin beta-1) induces transcription of CLDN2 [SIGNOR, TFactS, TRRUST; PMID 14751232]
FOSB+JUN complex induces transcription of CLDN2 [ExTRI, NTNU.Curated; PMID 22546605]
FOSB+JUNB complex induces transcription of CLDN2 [ExTRI, NTNU.Curated; PMID 22546605]
FOSB+JUND complex induces transcription of CLDN2 [ExTRI, NTNU.Curated; PMID 22546605]
FOSL1+JUN complex induces transcription of CLDN2 [ExTRI, NTNU.Curated; PMID 22546605]
FOSL1+JUNB complex induces transcription of CLDN2 [ExTRI, NTNU.Curated; PMID 22546605]
FOSL1+JUND complex induces transcription of CLDN2 [ExTRI, NTNU.Curated; PMID 22546605]
FOSL2+JUN complex induces transcription of CLDN2 [ExTRI, NTNU.Curated; PMID 22546605]
FOSL2+JUNB complex induces transcription of CLDN2 [ExTRI, NTNU.Curated; PMID 22546605]
FOSL2+JUND complex induces transcription of CLDN2 [ExTRI, NTNU.Curated; PMID 22546605]
FOS+JUN complex induces transcription of CLDN2 [ExTRI, NTNU.Curated; PMID 22546605]
FOS+JUNB complex induces transcription of CLDN2 [ExTRI, NTNU.Curated; PMID 22546605]
FOS+JUND complex induces transcription of CLDN2 [ExTRI, NTNU.Curated; PMID 22546605]
GLI1 (Transcription activator GLI1) induces transcription of CLDN2 [TFactS; PMID 19095649]
JUN complex induces transcription of CLDN2 [ExTRI, NTNU.Curated; PMID 22546605]
JUN (Transcription factor Jun) induces transcription of CLDN2 [IntAct, NTNU.Curated, DoRothEA confidence D; PMID 22546605]
JUNB complex induces transcription of CLDN2 [ExTRI, NTNU.Curated; PMID 22546605]
JUNB+JUND complex induces transcription of CLDN2 [ExTRI, NTNU.Curated; PMID 22546605]
JUND complex induces transcription of CLDN2 [ExTRI, NTNU.Curated; PMID 22546605]
JUN+JUNB complex induces transcription of CLDN2 [ExTRI, NTNU.Curated; PMID 22546605]
JUN+JUND complex induces transcription of CLDN2 [ExTRI, NTNU.Curated; PMID 22546605]
LEF1 (Lymphoid enhancer-binding factor 1) induces transcription of CLDN2 [ExTRI, GEREDB, NTNU.Curated, RegNetwork, SIGNOR, TFactS, TRED, TRRUST, DoRothEA confidence A; PMID 14751232]
PPARG (Peroxisome proliferator-activated receptor gamma) induces transcription of CLDN2 [TRRUST, DoRothEA confidence D; PMID 16688762]

Intercellular roles and location: adhesion, cell adhesion, cell surface, cell surface ligand, extracellular, intracellular, ligand, matrix adhesion, plasma membrane, tight junction, transmembrane